Defective ALG9 causes CDG-1l

Organism: Homo sapiens
Source: Reactome R-HSA-4720454

Parent pathway: Diseases associated with N-glycosylation of proteins

Alpha-1,2-mannosyltransferase ALG9 (ALG9) normally catalyses the transfer of mannose to the lipid-linked oligosaccharide (LLO) precursor. It adds the 7th and 9th mannose moieties to LLO. Defects in ALG9 are associated with congenital disorder of glycosylation 1l (ALG9-CDG, CDG1l; MIM:608776), a multisystem disorder caused by a defect in glycoprotein biosynthesis and characterised by under-glycosylated serum glycoproteins. CDG type 1 diseases result in a wide variety of clinical features, such as defects in the nervous system development, psychomotor retardation, dysmorphic features, hypotonia, coagulation disorders, and immunodeficiency (Frank et al. 2004, Weinstein et al. 2005). The LLO profile showed accumulation of (GlcNAc)2 (Man)6 (PP-Dol)1 and (GlcNAc)2 (Man)8 (PP-Dol)1 fragments, suggesting a defect in ALG9 and correlating with the normal function of ALG9 in adding the 7th and 9th mannose moieties (Frank et al. 2004).
References, PMID: 15148656, 15945070

Steps (the source gives no order):

(1) Defective ALG9 does not add the last mannose to the N-glycan precursor
Alpha-1,2-mannosyltransferase ALG9 (ALG9) normally catalyses the transfer of mannose to the lipid-linked oligosaccharide (LLO) precursor. It adds the 7th and 9th mannose moieties to LLO. Defects in ALG9 are associated with congenital disorder of glycosylation 1l (ALG9-CDG, CDG1l; MIM:608776), a multisystem disorder caused by a defect in glycoprotein biosynthesis and characterised by under-glycosylated serum glycoproteins. CDG type 1 diseases result in a wide variety of clinical features, such as defects in the nervous system development, psychomotor retardation, dysmorphic features, hypotonia, coagulation disorders, and immunodeficiency (Frank et al. 2004, Weinstein et al. 2005). The LLO profile showed accumulation of (GlcNAc)2 (Man)6 (PP-Dol)1 and (GlcNAc)2 (Man)8 (PP-Dol)1 fragments, suggesting a defect in ALG9 and correlating with the normal function of ALG9 in adding the 7th and 9th mannose moieties (Frank et al. 2004). Point mutations that can cause ALG9-CDG are E523K and Y286C (Frank et al. 2004, Weinstein et al. 2005).
Failed reaction: it does not take place, and no products form. Normal inputs: (GlcNAc)2 (Man)8 (PP-Dol)1 + DOLP-Man
Takes place in: lumenal side of endoplasmic reticulum membrane
Defective catalyst: ALG9 mutants [endoplasmic reticulum membrane], lacking its normal alpha-1,2-mannosyltransferase activity (EC 2.4.1)
Where:
  (GlcNAc)2 (Man)8 (PP-Dol)1 = alpha-Man-(1->2)-alpha-Man-(1->2)-alpha-Man-(1->3)-[alpha-Man-(1->6)-[alpha-Man-(1->2)-alpha-Man-(1->3)]-alpha-Man-(1->6)]-beta-Man-(1->4)-beta-GlcNAc-(1->4)-alpha-GlcNAc(PP-Dol)
  DOLP-Man = dolichyl beta-D-mannosyl phosphate(1-)
  ALG9 mutants = any of ALG9 E523K, ALG9 Y286C
References, PMID: 15148656, 15945070

(2) Defective ALG9 does not add the seventh mannose to the N-glycan precursor
Alpha-1,2-mannosyltransferase ALG9 (ALG9) normally catalyses the transfer of mannose to the lipid-linked oligosaccharide (LLO) precursor. It adds the 7th and 9th mannose moieties to LLO. Defects in ALG9 are associated with congenital disorder of glycosylation 1l (ALG9-CDG, CDG1l; MIM:608776), a multisystem disorder caused by a defect in glycoprotein biosynthesis and characterised by under-glycosylated serum glycoproteins. CDG type 1 diseases result in a wide variety of clinical features, such as defects in the nervous system development, psychomotor retardation, dysmorphic features, hypotonia, coagulation disorders, and immunodeficiency (Frank et al. 2004, Weinstein et al. 2005). The LLO profile showed accumulation of (GlcNAc)2 (Man)6 (PP-Dol)1 and (GlcNAc)2 (Man)8 (PP-Dol)1 fragments, suggesting a defect in ALG9 and correlating with the normal function of ALG9 in adding the 7th and 9th mannose moieties (Frank et al. 2004). Point mutations that can cause ALG9-CDG are E523K and Y286C (Frank et al. 2004, Weinstein et al. 2005).
Failed reaction: it does not take place, and no products form. Normal inputs: glycan G10595 + DOLP-Man
Takes place in: lumenal side of endoplasmic reticulum membrane
Defective catalyst: ALG9 mutants [endoplasmic reticulum membrane], lacking its normal alpha-1,2-mannosyltransferase activity (EC 2.4.1)
References, PMID: 15148656, 15945070

Members (1): ALG9